Pathway: GMP biosynthesis
Organism: Chlamydia caviae (strain ATCC VR-813 / DSM 19441 / 03DC25 / GPIC) (Chlamydophila caviae)

Class: Purine metabolism

Sub-pathway: GMP from XMP (L-Gln route)
Step 1 of 1: GMP synthase [glutamine-hydrolyzing], gene guaA (CCA_00573), UniProt Q822V6, EC 6.3.5.2
  XMP + L-glutamine + ATP + H2O = GMP + L-glutamate + AMP + diphosphate + 2 H(+) [RHEA:11680]
  Function: Catalyzes the synthesis of GMP from XMP.
  Evidence for the pathway: by sequence model
